Regulator: aloxistatin
Type: chemical
Organism: Homo sapiens
Identifier: CHEBI:101381

Targets:
aloxistatin (chemical) down-regulates the activity of CTSB by chemical inhibition. PMID 32142651
aloxistatin (chemical) down-regulates the activity of CTSL by chemical inhibition. PMID 32142651